A KEGG ortholog group

This ortholog is HTH-type transcriptional regulator, osmoprotectant uptake regulator.
KEGG ortholog K22301
Symbol: opcR

[Genes in model organisms]
  Bacillus subtilis subsp. subtilis 168: yvaV, yvbF
